Curated chemical-gene interactions, Comparative Toxicogenomics Database
Organism: Sus scrofa

The compound results in decreased activity of protein:
- GCLC (PMID 20732396)

Interactions in context:
- the compound inhibits the reaction [sulforaphane inhibits the reaction [Cisplatin results in decreased activity of GCLC protein]] (PMID 20732396)

Compound: Buthionine Sulfoximine (MeSH D019328)
